Reaction: 3-oxo-eicosanoyl-CoA (MNXM1091877) + CoA (MNXM727276) = acetyl-CoA (MNXM1104266) + octadecanoyl-CoA (MNXM1104352)
Not balanced or not checked.
Compounds:
- 3-oxo-eicosanoyl-CoA (MNXM1091877; biggM:3oeicoscoa)
- CoA (MNXM727276; chebi:57287), C21H32N7O16P3S, charge -4, SMILES CC(C)(COP(=O)([O-])OP(=O)([O-])OC[C@H]1O[C@@H](N2C=NC3=C2N=CN=C3N)[C@H](O)[C@@H]1OP(=O)([O-])[O-])[C@@H](O)C(=O)NCCC(=O)NCCS
- acetyl-CoA (MNXM1104266; chebi:57288), C23H34N7O17P3S, charge -4, SMILES CC(=O)SCCNC(=O)CCNC(=O)[C@H](O)C(C)(C)COP(=O)([O-])OP(=O)([O-])OC[C@H]1O[C@@H](N2C=NC3=C2N=CN=C3N)[C@H](O)[C@@H]1OP(=O)([O-])[O-]
- octadecanoyl-CoA (MNXM1104352; chebi:57394), C39H66N7O17P3S, charge -4, SMILES CCCCCCCCCCCCCCCCCC(=O)SCCNC(=O)CCNC(=O)[C@H](O)C(C)(C)COP(=O)([O-])OP(=O)([O-])OC[C@H]1O[C@@H](N2C=NC3=C2N=CN=C3N)[C@H](O)[C@@H]1OP(=O)([O-])[O-]

The same reaction in each source database:
- BiGG: Acetyl-CoA + Octadecanoyl-coa = Coenzyme A + 3-oxo-eicosanoyl-CoA

Names: Beta-ketoacyl CoA thiolase (20:0)

Source identifiers: BiGG KAT200_x
MetaNetX MNXR159056
